ZDB-PUB-200222-12
Organism: Danio rerio
Type: Gene Ontology causal activity model
Gene products: myd88

Activities:
1. activity of myd88 [mutant phenotype: PMID 32078678]
   is causally upstream of or within positive regulation of non-canonical NF-kappaB signal transduction [mutant phenotype: PMID 32078678]

2. activity of myd88 [mutant phenotype: PMID 32078678]
   is causally upstream of or within inflammatory response to wounding [mutant phenotype: PMID 32078678]